# 4,5-Leukotriene A4
KEGG compound C02645

Properties
- Formula: C20H30O3
- Exact mass: 318.2195
- Mol weight: 318.45

Cross-references
- PubChem: 5622
- ChEBI: 28367
- NIKKAJI: J2.739.316K
